modulator of FtsH protease HflK
KEGG ortholog K04088
Symbol: hflK

[Functional classification]
- KEGG Orthology (KO) > Brite Hierarchies > Protein families: metabolism > Peptidases and inhibitors
- Peptidases and inhibitors > Peptidase inhibitors > Family I87

[Genes in model organisms]
- Escherichia coli K-12 MG1655: hflK
- Pseudomonas aeruginosa PAO1: hflK

[Cross-references]
- COG: COG0330
- TC: 8.A.21

[References]
- Kihara A et al. A protease complex in the Escherichia coli plasma membrane: HflKC (HflA) forms a complex with FtsH (HflB), regulating its proteolytic activity against SecY. EMBO J 15:6122-31 (1996) PMID:8947034
